MNXR112807: (R)-4-phosphopantoate:beta-alanine ligase (AMP-forming)

Reaction: diphosphate (MNXM11) + H(+) (MNXM1) + AMP (MNXM728294) + (R)-4'-phosphopantothenate (MNXM735771) = beta-alanine (MNXM144) + (R)-4-phosphopantoate (MNXM2583) + ATP (MNXM3)
Mass and charge balanced.
EC numbers: 6.3.2.36 (4-phosphopantoate--beta-alanine ligase)

The same reaction in each source database:
- KEGG R09379 ((R)-4-phosphopantoate:beta-alanine ligase (AMP-forming)): ATP + (R)-4-Phosphopantoate + beta-Alanine <=> AMP + Diphosphate + D-4'-Phosphopantothenate
- MetaCyc RXN-11781: (R)-4-phosphopantoate + beta-alanine + ATP => (R)-4'-phosphopantothenate + AMP + diphosphate + H+
- Rhea 27930: (R)-4-phosphopantoate + beta-alanine + ATP = (R)-4'-phosphopantothenate + AMP + diphosphate + H(+)
- ModelSEED rxn16218 ((R)-4-phosphopantoate:beta-alanine ligase (AMP-forming); 4-phosphopantoate-beta-alanine ligase; R09379; TK1686 protein; phosphopantothenate synthetase): ATP + beta-Alanine + (R)-4-Phosphopantoate = PPi + AMP + 2 H+ + 4-phosphopantothenate
